Organism: Homo sapiens

Regulation collected from pathway and interaction resources:
- FOXP3 (Forkhead box protein P3) regulates transcription of [this gene product] [HTRIdb; PMID 20554955]

Intercellular roles and location: cell surface, ecm, extracellular, plasma membrane, secreted

Target: IGLV4-3
Identifier: A0A075B6K6
Protein name: Immunoglobulin lambda variable 4-3